A biochemical reaction

Equation:
2 Naphthalene-1,2,4,8-tetrol + Oxygen <=> 2 3,5-Dihydroxy-1,4-naphthoquinone + 2 H2O

Compounds:
  H2O (C00001, H2O)
  Oxygen (C00007, O2)
  3,5-Dihydroxy-1,4-naphthoquinone (C04110, C10H6O4)
  Naphthalene-1,2,4,8-tetrol (C21414, C10H8O4)

Substrate-product pairs:
  3,5-Dihydroxy-1,4-naphthoquinone / Naphthalene-1,2,4,8-tetrol (RC01745)

This reaction is naphthalene-1,2,4,8-tetrol:oxygen oxidoreductase.
KEGG reaction R11496

Enzymes:
  juglone 3-hydroxylase (EC 1.17.3.4)

Comment:
  the second step of two-step reaction (see R04327, R11495+R11496)

Cross-references:
  RHEA: 50755
